# USP6
Type: protein
Organism: Homo sapiens
Identifier: P35125
Protein name: Ubiquitin carboxyl-terminal hydrolase 6

Curated causal relations that act on it:
- CDC42 (Cell division control protein 42 homolog) up-regulates USP6 by relocalization.
  Evidence (PMID 12612085; Homo sapiens): In quiescent cells, tre17 is localized to intracellular filamentous and punctate structures in the cytoplasm, folded in an inactive conformation. Upon growth factor addition, cdc42 and rac1 become activated and recruit tre17 to the plasma membrane. Stable membrane localization of tre17 also requires polymerized actin. This recruitment process leads to a conformational change in tre17, such that the n-terminal portion of the molecule further stimulates the accumulation of cortical actin.
- RAC1 (Ras-related C3 botulinum toxin substrate 1) up-regulates USP6 by relocalization.
  Evidence (PMID 12612085; Homo sapiens): In quiescent cells, tre17 is localized to intracellular filamentous and punctate structures in the cytoplasm, folded in an inactive conformation. Upon growth factor addition, cdc42 and rac1 become activated and recruit tre17 to the plasma membrane. Stable membrane localization of tre17 also requires polymerized actin. This recruitment process leads to a conformational change in tre17, such that the n-terminal portion of the molecule further stimulates the accumulation of cortical actin.